Lasalocid
Rattus norvegicus, Comparative Toxicogenomics Database, MeSH D007832

Effects on cell and tissue processes:
- Lasalocid results in increased calcium-mediated signaling, in Neuroglia, Cell Line, Tumor (PMID 11034078)
- [Lasalocid results in increased calcium-mediated signaling] which results in increased cell death, in Neuroglia, Cell Line, Tumor (PMID 11034078)
- Lasalocid results in increased cell death, in Neuroglia, Cell Line, Tumor (PMID 11034078)
- [Tamoxifen results in increased susceptibility to Lasalocid] which results in increased cell death, in Neuroglia, Cell Line, Tumor (PMID 11034078)
